Organism: Mus musculus
Assembly: Heterotrimer

Components:
1. Tnnc1 (Troponin C, slow skeletal and cardiac muscles, UniProt P19123), 1 copy
2. Tnni3 (Troponin I, cardiac muscle, UniProt P48787), 1 copy
3. Tnnt2 (Troponin T, cardiac muscle, UniProt P50752), 1 copy

Ligands: Calcium ions (Ca+2) (CHEBI:29108); muscle thin filament tropomyosin (GO:0005862); actin filament (GO:0005884)
PDB structures: 6KLT, 6KLU
EMDB maps: EMD-0718
Evidence: physical interaction evidence used in manual assertion (ECO:0000353); emdb:EMD-0717
References: PMID 12665242, PMID 15201162, PMID 31954841

Complex: Cardiac troponin complex
Complex Portal accession: CPX-16
Also called: cTn; cTnC:cTnI:cTnT

Regulates contraction-relaxation cycles in response to changes in intracellular calcium. Together with tropomyosin, cTn is generally located along polymerised actin, which forms the backbone of the cardiomyocyte thin filament. At resting levels of intracellular calcium, the cTn complex keeps tropomyosin in a position that prevents force-producing interactions between myosin heads and actin. When the muscle cell is stimulated to contract by an action potential, calcium channels open in the sarcoplasmic membrane and release calcium into the sarcoplasm. Some of this calcium binds to specific sites in the N-domain of TnC, triggering a series of protein structural changes and tropomyosin is rolled away from myosin-binding sites on actin, allowing myosin to attach to the thin filament and produce force and/or shorten the sarcomere of the cardiomyocyte.

Properties: The cardiac Troponin complex is composed of three interconnected subunits: cTnC, the Ca+2-binding subunit, cTnI, which inhibits the ATPase activity of the actomyosin complex, and cTnT, the tropomyosin-binding subunit. The complex is composed of two domains, a cTnT1 extension and a core domain formed by the rest of the Troponin. The core domain is dominated by alpha helices and it is further divided into two structurally distinct domains, the regulatory head (consisting of cTnC residues 3-84 and TnI residues 150-159) and the IT arm, consisting of cTnC residues 93-161, cTnI residues 42-136 and cTnT residues 203-271.

Gene Ontology: tropomyosin binding (GO:0005523); calcium ion binding (GO:0005509); sarcomere (GO:0030017); cardiac muscle contraction (GO:0060048); negative regulation of ATPase activity (GO:0032780); muscle filament sliding (GO:0030049); cardiac Troponin complex (GO:1990584)